Apoptosis In The Ear (SPIKE map) (part 3 of 3)

Organism: Homo sapiens

Cell death in inner ear tissues is an important mechanism leading to hearing impairment. Studies have shown that members of several protein families such as superoxide dismutases (SODs), Bcl-2, caspases (Casp) and calpains (Calp) contribute substantially to cell death in the inner ear. Reactive oxygen species (ROS) play an important role in hair cell survival and in the induction of apoptosis. The most important line of antioxidative defence systems against ROS and particularly the superoxide anion radicals are the enzymes of the SOD family. The Bcl-2 protein family regulates the cell intrinsic apoptotic pathway. Caspases and calpains are important factors for the initiation and execution of cell death in the inner ear. Calpains are calcium-activated cysteine proteases, which in an intact cell exist in an inactive form. Calpains are involved in apoptosis because of their ability to cleave and thus activate several proteins that regulate progression of apoptosis, including caspases. Inhibitors of calpains were found to protect auditory sensory cells from hypoxia-induced cell and tissue damage. All these proteins and the interactions between them and other proteins create an intricate network, as is shown in the HEarSpike map.

228. Regulation_of_FGF5_on_FGFR3_using_Physical Interaction (conformational transition): NonActive_FGFR3 => Active_FGFR3
   catalyst: Active_FGF5
229. Regulation_of_FGF2_on_FGFR1_using_Physical Interaction (conformational transition): NonActive_FGFR1 => Active_FGFR1
   catalyst: Active_FGF2
230. Regulation_of_FGF2_on_FGFR4_using_Physical Interaction (conformational transition): NonActive_FGFR4 => Active_FGFR4
   catalyst: Active_FGF2
231. Regulation_of_FGF2_on_FGFR2_using_Physical Interaction (conformational transition): NonActive_FGFR2 => Active_FGFR2
   catalyst: Active_FGF2
232. Regulation_of_FGF2_on_FGFR3_using_Physical Interaction (conformational transition): NonActive_FGFR3 => Active_FGFR3
   catalyst: Active_FGF2
233. Regulation_of_FGF1_on_FGFR1_using_Physical Interaction (conformational transition): NonActive_FGFR1 => Active_FGFR1
   catalyst: Active_FGF1
234. Regulation_of_FGF1_on_FGFR4_using_Physical Interaction (conformational transition): NonActive_FGFR4 => Active_FGFR4
   catalyst: Active_FGF1
235. Regulation_of_FGF1_on_FGFR2_using_Physical Interaction (conformational transition): NonActive_FGFR2 => Active_FGFR2
   catalyst: Active_FGF1
236. Regulation_of_FGF1_on_FGFR3_using_Physical Interaction (conformational transition): NonActive_FGFR3 => Active_FGFR3
   catalyst: Active_FGF1
237. Regulation_of_FGF4_on_FGFR1_using_Physical Interaction (conformational transition): NonActive_FGFR1 => Active_FGFR1
   catalyst: Active_FGF4
238. Regulation_of_FGF4_on_FGFR4_using_Physical Interaction (conformational transition): NonActive_FGFR4 => Active_FGFR4
   catalyst: Active_FGF4
239. Regulation_of_FGF4_on_FGFR2_using_Physical Interaction (conformational transition): NonActive_FGFR2 => Active_FGFR2
   catalyst: Active_FGF4
240. Regulation_of_FGF4_on_FGFR3_using_Physical Interaction (conformational transition): NonActive_FGFR3 => Active_FGFR3
   catalyst: Active_FGF4
241. Regulation_of_FGF20_on_FGFR1_using_Physical Interaction (conformational transition): NonActive_FGFR1 => Active_FGFR1
   catalyst: Active_FGF20
242. Regulation_of_FGF20_on_FGFR4_using_Physical Interaction (conformational transition): NonActive_FGFR4 => Active_FGFR4
   catalyst: Active_FGF20
243. Regulation_of_FGF20_on_FGFR2_using_Physical Interaction (conformational transition): NonActive_FGFR2 => Active_FGFR2
   catalyst: Active_FGF20
244. Regulation_of_FGF20_on_FGFR3_using_Physical Interaction (conformational transition): NonActive_FGFR3 => Active_FGFR3
   catalyst: Active_FGF20
245. Regulation_of_FGF10_on_FGFR1_using_Physical Interaction (conformational transition): NonActive_FGFR1 => Active_FGFR1
   catalyst: Active_FGF10
246. Regulation_of_FGF10_on_FGFR4_using_Physical Interaction (conformational transition): NonActive_FGFR4 => Active_FGFR4
   catalyst: Active_FGF10
247. Regulation_of_FGF10_on_FGFR2_using_Physical Interaction (conformational transition): NonActive_FGFR2 => Active_FGFR2
   catalyst: Active_FGF10
248. Regulation_of_FGF10_on_FGFR3_using_Physical Interaction (conformational transition): NonActive_FGFR3 => Active_FGFR3
   catalyst: Active_FGF10
249. Regulation_of_AKT1_on_ARAF_using_Phosphorylation (phosphorylation): NonActive_ARAF => Active_ARAF
   inhibitor: Active_AKT1
250. Regulation_of_AKT1_on_BRAF_using_Phosphorylation (phosphorylation): NonActive_BRAF => Active_BRAF
   inhibitor: Active_AKT1
251. Regulation_of_AKT1_on_RAF1_using_Phosphorylation (phosphorylation): NonActive_RAF1 => Active_RAF1
   inhibitor: Active_AKT1
252. Regulation_of_AKT2_on_ARAF_using_Phosphorylation (phosphorylation): NonActive_ARAF => Active_ARAF
   inhibitor: Active_AKT2
253. Regulation_of_AKT2_on_BRAF_using_Phosphorylation (phosphorylation): NonActive_BRAF => Active_BRAF
   inhibitor: Active_AKT2
254. Regulation_of_AKT2_on_RAF1_using_Phosphorylation (phosphorylation): NonActive_RAF1 => Active_RAF1
   inhibitor: Active_AKT2
255. Regulation_of_AKT3_on_ARAF_using_Phosphorylation (phosphorylation): NonActive_ARAF => Active_ARAF
   inhibitor: Active_AKT3
256. Regulation_of_AKT3_on_BRAF_using_Phosphorylation (phosphorylation): NonActive_BRAF => Active_BRAF
   inhibitor: Active_AKT3
257. Regulation_of_AKT3_on_RAF1_using_Phosphorylation (phosphorylation): NonActive_RAF1 => Active_RAF1
   inhibitor: Active_AKT3
258. Regulation_of_NGF_on_NTRK2_using_Physical Interaction (conformational transition): NonActive_NTRK2 => Active_NTRK2
   catalyst: Active_NGF
259. Regulation_of_NGF_on_NTRK1_using_Physical Interaction (conformational transition): NonActive_NTRK1 => Active_NTRK1
   catalyst: Active_NGF
260. Regulation_of_NGF_on_NTRK3_using_Physical Interaction (conformational transition): NonActive_NTRK3 => Active_NTRK3
   catalyst: Active_NGF
261. Regulation_of_NTF3_on_NTRK2_using_Physical Interaction (conformational transition): NonActive_NTRK2 => Active_NTRK2
   catalyst: Active_NTF3
262. Regulation_of_NTF3_on_NTRK1_using_Physical Interaction (conformational transition): NonActive_NTRK1 => Active_NTRK1
   catalyst: Active_NTF3
263. Regulation_of_NTF3_on_NTRK3_using_Physical Interaction (conformational transition): NonActive_NTRK3 => Active_NTRK3
   catalyst: Active_NTF3
264. Regulation_of_NTF4_on_NTRK2_using_Physical Interaction (conformational transition): NonActive_NTRK2 => Active_NTRK2
   catalyst: Active_NTF4
265. Regulation_of_NTF4_on_NTRK1_using_Physical Interaction (conformational transition): NonActive_NTRK1 => Active_NTRK1
   catalyst: Active_NTF4
266. Regulation_of_NTF4_on_NTRK3_using_Physical Interaction (conformational transition): NonActive_NTRK3 => Active_NTRK3
   catalyst: Active_NTF4
267. Regulation_of_BDNF_on_NTRK2_using_Physical Interaction (conformational transition): NonActive_NTRK2 => Active_NTRK2
   catalyst: Active_BDNF
268. Regulation_of_BDNF_on_NTRK1_using_Physical Interaction (conformational transition): NonActive_NTRK1 => Active_NTRK1
   catalyst: Active_BDNF
269. Regulation_of_BDNF_on_NTRK3_using_Physical Interaction (conformational transition): NonActive_NTRK3 => Active_NTRK3
   catalyst: Active_BDNF
270. Regulation_of_TP53_on_VDR_using_Transcription Regulation (transcription): mRNA_VDR => Active_VDR
   catalyst: Active_TP53
271. Regulation_of_NFkB_on_GADD45B_using_Transcription Regulation (transcription): mRNA_GADD45B => Active_GADD45B
   catalyst: Active_Nuclear factor kappa-B
272. Regulation_of_TP53_on_TRPM2_using_Transcription Regulation (transcription): mRNA_TRPM2 => Active_TRPM2
   inhibitor: Active_TP53
273. Regulation_of_NF-Y_on_GHR_using_Transcription Regulation (transcription): mRNA_GHR => Active_GHR
   inhibitor: Active_NF-Y (trimer) transcription factor
274. Regulation_of_HIF-1_on_EPO_using_Transcription Regulation (transcription): mRNA_EPO => Active_EPO
   catalyst: Active_Hypoxia-inducible factor-1
275. Regulation_of_TP53_on_APC_using_Transcription Regulation (transcription): mRNA_APC => Active_APC
   inhibitor: Active_TP53
276. Regulation_of_NFE2L2_on_GCLM_using_Transcription Regulation (transcription): mRNA_GCLM => Active_GCLM
   catalyst: Active_NFE2L2
277. Regulation_of_NFE2L2_on_HMOX1_using_Transcription Regulation (transcription): mRNA_HMOX1 => Active_HMOX1
   catalyst: Active_NFE2L2
278. Regulation_of_STAT3_on_EGR1_using_Transcription Regulation (transcription): mRNA_EGR1 => NonActive_EGR1
   catalyst: Active_STAT3
279. Regulation_of_NFE2L2_on_NQO1_using_Transcription Regulation (transcription): mRNA_NQO1 => Active_NQO1
   catalyst: Active_NFE2L2
280. Regulation_of_ISGF3_on_CCL3_using_Transcription Regulation (transcription): mRNA_CCL3 => Active_CCL3
   catalyst: Active_IFN-Stimulated gene factor 3
281. Regulation_of_HIF-1_on_NOS2_using_Transcription Regulation (transcription): mRNA_NOS2 => NonActive_NOS2
   catalyst: Active_Hypoxia-inducible factor-1
282. Regulation_of_NFkB_on_CCL3_using_Transcription Regulation (transcription): mRNA_CCL3 => Active_CCL3
   catalyst: Active_Nuclear factor kappa-B
283. Regulation_of_EGR1_on_TGFB1_using_Transcription Regulation (transcription): mRNA_TGFB1 => Active_TGFB1
   catalyst: Active_EGR1
284. Regulation_of_EGR1_on_PDGFA_using_Transcription Regulation (transcription): mRNA_PDGFA => Active_PDGFA
   catalyst: Active_EGR1
285. Regulation_of_ISGF3_on_NOS2_using_Transcription Regulation (transcription): mRNA_NOS2 => NonActive_NOS2
   catalyst: Active_IFN-Stimulated gene factor 3
286. Regulation_of_MYC_on_CDK4_using_Transcription Regulation (transcription): mRNA_CDK4 => NonActive_CDK4
   catalyst: Active_MYC
287. Regulation_of_HIF-1_on_HMOX1_using_Transcription Regulation (transcription): mRNA_HMOX1 => Active_HMOX1
   catalyst: Active_Hypoxia-inducible factor-1
288. Regulation_of_HIF-1_on_CDKN1A_using_Transcription Regulation (transcription): mRNA_CDKN1A => NonActive_CDKN1A
   catalyst: Active_Hypoxia-inducible factor-1
289. Regulation_of_NF-Y_on_CDK1_using_Transcription Regulation (transcription): mRNA_CDK1 => Active_CDK1
   catalyst: Active_NF-Y (trimer) transcription factor
290. Regulation_of_NFkB_on_CCND1_using_Transcription Regulation (transcription): mRNA_CCND1 => NonActive_CCND1
   catalyst: Active_Nuclear factor kappa-B
291. Regulation_of_STAT1_on_CDKN1B_using_Transcription Regulation (transcription): mRNA_CDKN1B => NonActive_CDKN1B
   catalyst: Active_STAT1
292. Regulation_of_TP53_on_TRAF4_using_Transcription Regulation (transcription): mRNA_TRAF4 => Active_TRAF4
   catalyst: Active_TP53
293. Regulation_of_STAT1_on_MYC_using_Transcription Regulation (transcription): mRNA_MYC => NonActive_MYC
   inhibitor: Active_STAT1
294. Regulation_of_TP53_on_FAS_using_Transcription Regulation (transcription): mRNA_FAS => Active_FAS
   catalyst: Active_TP53
295. Regulation_of_MYC_on_CDKN2A_using_Transcription Regulation (transcription): mRNA_CDKN2A => Active_CDKN2A
   catalyst: Active_MYC
296. Regulation_of_SIX1_on_LFNG_using_Translational Regulation (translation): mRNA_LFNG => Active_LFNG
   catalyst: Active_SIX1
297. Regulation_of_SIX1_on_OTX2_using_Transcription Regulation (transcription): mRNA_OTX2 => Active_OTX2
   catalyst: Active_SIX1
298. Regulation_of_SIX1_on_HMX3_using_Translational Regulation (translation): mRNA_HMX3 => NonActive_HMX3
   inhibitor: Active_SIX1
299. Regulation_of_SIX1_on_DLX5_using_Transcription Regulation (transcription): mRNA_DLX5 => NonActive_DLX5
   inhibitor: Active_SIX1
300. Regulation_of_SIX1_on_OTX1_using_Transcription Regulation (transcription): mRNA_OTX1 => Active_OTX1
   catalyst: Active_SIX1
301. Regulation_of_TP53_on_MET_using_Transcription Regulation (transcription): mRNA_MET => NonActive_MET
   catalyst: Active_TP53
302. Regulation_of_NFkB_on_BCL2_using_Transcription Regulation (transcription): mRNA_BCL2 => NonActive_BCL2
   catalyst: Active_Nuclear factor kappa-B
303. Regulation_of_NFkB_on_TNF_using_Transcription Regulation (transcription): mRNA_TNF => Active_TNF
   catalyst: Active_Nuclear factor kappa-B
304. Regulation_of_AP-1_I_on_TNF_using_Transcription Regulation (transcription): mRNA_TNF => Active_TNF
   catalyst: Active_AP-1 JUN:FOS
305. Regulation_of_NFkB_on_BCL2L1_using_Transcription Regulation (transcription): mRNA_BCL2L1 => NonActive_BCL2L1
   catalyst: Active_Nuclear factor kappa-B
306. Regulation_of_NFkB_on_FAS_using_Transcription Regulation (transcription): mRNA_FAS => Active_FAS
   catalyst: Active_Nuclear factor kappa-B
307. Regulation_of_SIX1_on_DACH1_using_Transcription Regulation (transcription): mRNA_DACH1 => Active_DACH1
   inhibitor: Active_SIX1
308. Regulation_of_SIX1_on_DACH2_using_Transcription Regulation (transcription): mRNA_DACH2 => Active_DACH2
   inhibitor: Active_SIX1
309. Regulation_of_TP53_on_RB1_using_Transcription Regulation (transcription): mRNA_RB1 => Active_RB1
   catalyst: Active_TP53
310. Regulation_of_POU4F3_on_BDNF_using_Transcription Regulation (transcription): mRNA_BDNF => NonActive_BDNF
   catalyst: Active_POU4F3
311. Regulation_of_TP53_on_CDKN1A_using_Transcription Regulation (transcription): mRNA_CDKN1A => NonActive_CDKN1A
   catalyst: Active_TP53
312. Regulation_of_ATOH1_on_POU4F3_using_Transcription Regulation (transcription): mRNA_POU4F3 => Active_POU4F3
   catalyst: Active_ATOH1
313. Regulation_of_POU4F3_on_GFI1_using_Transcription Regulation (transcription): mRNA_GFI1 => Active_GFI1
   catalyst: Active_POU4F3
314. Regulation_of_TP53_on_BAX_using_Transcription Regulation (transcription): mRNA_BAX => NonActive_BAX
   catalyst: Active_TP53
315. Regulation_of_AP-1_I_on_CDKN1A_using_Transcription Regulation (transcription): mRNA_CDKN1A => NonActive_CDKN1A
   inhibitor: Active_AP-1 JUN:FOS
316. Regulation_of_ATOH1_on_BARHL1_using_Transcription Regulation (transcription): mRNA_BARHL1 => Active_BARHL1
   catalyst: Active_ATOH1
317. Regulation_of_PROX1_on_GFI1_using_Translational Regulation (translation): mRNA_GFI1 => Active_GFI1
   inhibitor: Active_PROX1
318. Regulation_of_GFI1_on_CDKN1C_using_Translational Regulation (translation): mRNA_CDKN1C => NonActive_CDKN1C
   catalyst: Active_GFI1
319. Regulation_of_PROX1_on_ATOH1_using_Transcription Regulation (transcription): mRNA_ATOH1 => NonActive_ATOH1
   inhibitor: Active_PROX1
320. Regulation_of_TP53_on_GADD45A_using_Transcription Regulation (transcription): mRNA_GADD45A => Active_GADD45A
   catalyst: Active_TP53
321. Regulation_of_EGR1_on_ID3_using_Transcription Regulation (transcription): mRNA_ID3 => Active_ID3
   catalyst: Active_EGR1
322. Regulation_of_AP-1_I_on_BDNF_using_Transcription Regulation (transcription): mRNA_BDNF => NonActive_BDNF
   catalyst: Active_AP-1 JUN:FOS
323. Regulation_of_AP-1_I_on_CCL2_using_Transcription Regulation (transcription): mRNA_CCL2 => Active_CCL2
   catalyst: Active_AP-1 JUN:FOS
324. Regulation_of_AP-1_I_on_ICAM1_using_Transcription Regulation (transcription): mRNA_ICAM1 => Active_ICAM1
   catalyst: Active_AP-1 JUN:FOS
325. Regulation_of_NF-Y_on_GADD45A_using_Transcription Regulation (transcription): mRNA_GADD45A => Active_GADD45A
   catalyst: Active_NF-Y (trimer) transcription factor
326. Regulation_of_TP53_on_TP53_using_Transcription Regulation (transcription): mRNA_TP53 => Active_TP53
   catalyst: Active_TP53
327. Regulation_of_NF-Y_on_PDGFRB_using_Transcription Regulation (transcription): mRNA_PDGFRB => Active_PDGFRB
   catalyst: Active_NF-Y (trimer) transcription factor
328. Regulation_of_NFkB_on_CCL2_using_Transcription Regulation (transcription): mRNA_CCL2 => Active_CCL2
   catalyst: Active_Nuclear factor kappa-B
329. Regulation_of_PAX5_on_PDCD1_using_Transcription Regulation (transcription): mRNA_PDCD1 => Active_PDCD1
   inhibitor: Active_PAX5
330. Regulation_of_ID3_on_ATOH1_using_Transcription Regulation (transcription): mRNA_ATOH1 => NonActive_ATOH1
   inhibitor: Active_ID3
331. Regulation_of_ID2_on_ATOH1_using_Transcription Regulation (transcription): mRNA_ATOH1 => NonActive_ATOH1
   inhibitor: Active_ID2
332. Regulation_of_PAX5_on_CD19_using_Transcription Regulation (transcription): mRNA_CD19 => Active_CD19
   catalyst: Active_PAX5
333. Regulation_of_SIX1_on_PAX2_using_Transcription Regulation (transcription): mRNA_PAX2 => NonActive_PAX2
   catalyst: Active_SIX1
334. Regulation_of_SIX1_on_EYA1_using_Transcription Regulation (transcription): mRNA_EYA1 => Active_EYA1
   inhibitor: Active_SIX1
335. Regulation_of_FOXI1_on_SIX1_using_Transcription Regulation (transcription): mRNA_SIX1 => NonActive_SIX1
   catalyst: Active_FOXI1
336. Regulation_of_STAT1_on_CASP1_using_Transcription Regulation (transcription): mRNA_CASP1 => Active_CASP1
   catalyst: Active_STAT1
337. Regulation_of_NOTCH1_on_ATOH1_using_Transcription Regulation (transcription): mRNA_ATOH1 => NonActive_ATOH1
   inhibitor: Active_NOTCH1
338. Regulation_of_NOTCH1_on_HES5_using_Transcription Regulation (transcription): mRNA_HES5 => NonActive_HES5
   catalyst: Active_NOTCH1
339. Regulation_of_NOTCH1_on_BMP4_using_Transcription Regulation (transcription): mRNA_BMP4 => NonActive_BMP4
   catalyst: Active_NOTCH1
340. Regulation_of_NFkB_on_TLR2_using_Transcription Regulation (transcription): mRNA_TLR2 => Active_TLR2
   catalyst: Active_Nuclear factor kappa-B
341. Regulation_of_TP53_on_LGALS3_using_Transcription Regulation (transcription): mRNA_LGALS3 => Active_LGALS3
   inhibitor: Active_TP53
342. Regulation_of_NFkB_on_ICAM1_using_Transcription Regulation (transcription): mRNA_ICAM1 => Active_ICAM1
   catalyst: Active_Nuclear factor kappa-B
343. Regulation_of_MYC_on_CDKN1A_using_Transcription Regulation (transcription): mRNA_CDKN1A => NonActive_CDKN1A
   inhibitor: Active_MYC
344. Regulation_of_TP53_on_EGFR_using_Transcription Regulation (transcription): mRNA_EGFR => NonActive_EGFR
   catalyst: Active_TP53
345. Regulation_of_TP53_on_HGF_using_Transcription Regulation (transcription): mRNA_HGF => Active_HGF
   catalyst: Active_TP53
346. Regulation_of_EYA1_on_FGF3_using_Transcription Regulation (transcription): mRNA_FGF3 => NonActive_FGF3
   catalyst: Active_EYA1
347. Regulation_of_EGR1_on_CDKN1A_using_Transcription Regulation (transcription): mRNA_CDKN1A => NonActive_CDKN1A
   catalyst: Active_EGR1
348. Regulation_of_EGR1_on_EGFR_using_Transcription Regulation (transcription): mRNA_EGFR => NonActive_EGFR
   catalyst: Active_EGR1
349. Regulation_of_STAT1_on_FAS_using_Transcription Regulation (transcription): mRNA_FAS => Active_FAS
   catalyst: Active_STAT1
350. Regulation_of_STAT1_on_CDKN1A_using_Transcription Regulation (transcription): mRNA_CDKN1A => NonActive_CDKN1A
   catalyst: Active_STAT1
351. Regulation_of_MYC_on_MIR17_using_Transcription Regulation (transcription): mRNA_MIR17 => Active_MIR17
   catalyst: Active_MYC
352. Regulation_of_STAT3_on_BCL2L1_using_Transcription Regulation (transcription): mRNA_BCL2L1 => NonActive_BCL2L1
   catalyst: Active_STAT3
353. Regulation_of_STAT3_on_BCL2_using_Transcription Regulation (transcription): mRNA_BCL2 => NonActive_BCL2
   catalyst: Active_STAT3
354. Regulation_of_TP53_on_BID_using_Transcription Regulation (transcription): mRNA_BID => NonActive_BID
   catalyst: Active_TP53
355. Regulation_of_TP53_on_CASP6_using_Transcription Regulation (transcription): mRNA_CASP6 => NonActive_CASP6
   catalyst: Active_TP53
356. Regulation_of_TP53_on_CASP1_using_Transcription Regulation (transcription): mRNA_CASP1 => Active_CASP1
   catalyst: Active_TP53
357. Regulation_of_FOXO3_on_GADD45A_using_Transcription Regulation (transcription): mRNA_GADD45A => Active_GADD45A
   catalyst: Active_FOXO3
358. Regulation_of_AP-1_I_on_NOS2_using_Transcription Regulation (transcription): mRNA_NOS2 => NonActive_NOS2
   catalyst: Active_AP-1 JUN:FOS
359. Regulation_of_TCF_on_FOS_using_Transcription Regulation (transcription): mRNA_FOS => Active_FOS
   catalyst: Active_Ternary Complex Factor
360. Regulation_of_NFkB_on_NOS2_using_Transcription Regulation (transcription): mRNA_NOS2 => NonActive_NOS2
   catalyst: Active_Nuclear factor kappa-B
361. Regulation_of_TCF_on_EGR1_using_Transcription Regulation (transcription): mRNA_EGR1 => NonActive_EGR1
   catalyst: Active_Ternary Complex Factor
362. Regulation_of_TP53_on_ID2_using_Transcription Regulation (transcription): mRNA_ID2 => Active_ID2
   catalyst: Active_TP53
363. Regulation_of_FOXO1_on_CDKN1A_using_Transcription Regulation (transcription): mRNA_CDKN1A => NonActive_CDKN1A
   catalyst: Active_FOXO1
364. Regulation_of_FOXO3_on_CDKN1A_using_Transcription Regulation (transcription): mRNA_CDKN1A => NonActive_CDKN1A
   catalyst: Active_FOXO3
365. Regulation_of_FOXO4_on_CDKN1A_using_Transcription Regulation (transcription): mRNA_CDKN1A => NonActive_CDKN1A
   catalyst: Active_FOXO4
366. Regulation_of_FOXO1_on_GADD45A_using_Transcription Regulation (transcription): mRNA_GADD45A => Active_GADD45A
   catalyst: Active_FOXO1
367. Regulation_of_FOXO4_on_GADD45A_using_Transcription Regulation (transcription): mRNA_GADD45A => Active_GADD45A
   catalyst: Active_FOXO4
368. Regulation_of_FOXO1_on_CDK1_using_Transcription Regulation (transcription): mRNA_CDK1 => Active_CDK1
   catalyst: Active_FOXO1
369. Regulation_of_FOXO3_on_CDK1_using_Transcription Regulation (transcription): mRNA_CDK1 => Active_CDK1
   catalyst: Active_FOXO3
370. Regulation_of_FOXO4_on_CDK1_using_Transcription Regulation (transcription): mRNA_CDK1 => Active_CDK1
   catalyst: Active_FOXO4
371. Regulation_of_FOXO1_on_SOD2_using_Transcription Regulation (transcription): mRNA_SOD2 => Active_SOD2
   catalyst: Active_FOXO1
372. Regulation_of_FOXO3_on_SOD2_using_Transcription Regulation (transcription): mRNA_SOD2 => Active_SOD2
   catalyst: Active_FOXO3
373. Regulation_of_FOXO4_on_SOD2_using_Transcription Regulation (transcription): mRNA_SOD2 => Active_SOD2
   catalyst: Active_FOXO4
374. Regulation_of_HRAS_on_CDKN2A_using_Transcription Regulation (transcription): mRNA_CDKN2A => Active_CDKN2A
   catalyst: Active_HRAS
375. Regulation_of_NRAS_on_CDKN2A_using_Transcription Regulation (transcription): mRNA_CDKN2A => Active_CDKN2A
   catalyst: Active_NRAS
376. Regulation_of_KRAS_on_CDKN2A_using_Transcription Regulation (transcription): mRNA_CDKN2A => Active_CDKN2A
   catalyst: Active_KRAS